MNXR134388: reaction in the MetaNetX namespace

Reaction: superoxide (MNXM1107906) + all-trans-beta-carotene (MNXM1108250) = all-trans-zeaxanthin (MNXM1364630)
Not balanced or not checked.
EC numbers: 1.14.13.-

The same reaction in each source database:
- ModelSEED rxn02707: O2- + beta-Carotene = Zeaxanthin
